Eprs1 (MGI:MGI:97838)
GO-CAM causal activity model. Organism: Mus musculus.

Annotated activities:
- PR:000037785 acts causally upstream of or within cellular response to type II interferon [direct assay: PMID 23071094]
Other statements:
- PR:000037785 (part of GAIT complex) [direct assay: PMID 23071094]
- PR:000037786 (part of aminoacyl-tRNA synthetase multienzyme complex) [direct assay: PMID 23071094]
- PR:000037786 (part of not GAIT complex) [direct assay: PMID 23071094]